Reaction: L-lysyl(20)-[histone H4] (MNXM1091114) + S-adenosyl-L-methionine (MNXM1363767) = N(6)-methyl-L-lysyl(20)-[histone H4] (MNXM1091115) + S-adenosyl-L-homocysteine (MNXM1102167)
Not balanced or not checked.
Compounds:
- L-lysyl(20)-[histone H4] (MNXM1091114; rheaG:15554)
- S-adenosyl-L-methionine (MNXM1363767; chebi:59789), C15H23N6O5S, charge 1, SMILES C[S+](CC[C@H]([NH3+])C(=O)[O-])C[C@H]1O[C@@H](N2C=NC3=C2N=CN=C3N)[C@H](O)[C@@H]1O
- N(6)-methyl-L-lysyl(20)-[histone H4] (MNXM1091115; rheaG:15555)
- S-adenosyl-L-homocysteine (MNXM1102167; chebi:57856), C14H20N6O5S, charge 0, SMILES NC1=NC=NC2=C1N=CN2[C@@H]1O[C@H](CSCC[C@H]([NH3+])C(=O)[O-])[C@@H](O)[C@H]1O

The same reaction in each source database:
- Rhea: L-lysyl(20)-[histone H4] + S-adenosyl-L-methionine = N(6)-methyl-L-lysyl(20)-[histone H4] + S-adenosyl-L-homocysteine + H(+)

Names: [histone H4]-lysine(20) N-methyltransferase
EC numbers: 2.1.1.361 ([histone H4]-lysine(20) N-methyltransferase)
Source identifiers: Rhea 60344
MetaNetX MNXR171492
